TIA1: innate immunity interactions
Curated in InnateDB. Organism: Homo sapiens.

- ATP5B interacts with TIA1 (transcriptional regulation; ATP5B rna). coimmunoprecipitation, epithelial cell, cervical cancer cell line, PMID 16890199
- ATXN2 interacts with TIA1 (physical association). anti bait coimmunoprecipitation, epithelial cell, embryonic kidney cell line, PMID 27240544
- CFTR interacts with TIA1 (physical association). nucleic acid uv cross-linking assay, epithelial cell, cervical cancer cell line, PMID 14966131
- CYCS interacts with TIA1 (physical association; CYCS rna). coimmunoprecipitation, epithelial cell, cervical cancer cell line, PMID 17620417
- CYCS interacts with TIA1 (transcriptional regulation; CYCS rna). coimmunoprecipitation, epithelial cell, cervical cancer cell line, PMID 16581801
- Complex of 3 interactors (physical association; TIAL1 rna). coimmunoprecipitation, epithelial cell, cervical cancer cell line, PMID 16581801
- ELAVL1 interacts with TIA1 (physical association). affinity chromatography technology, epithelial cell, cervical cancer cell line, PMID 17620417
- ELAVL1 interacts with TIA1 (transcriptional regulation). coimmunoprecipitation, epithelial cell, cervical cancer cell line, PMID 17620417; affinity chromatography technology, epithelial cell, cervical cancer cell line, PMID 17620417
- HMOX1 interacts with TIA1 (physical association; HMOX1 rna). coimmunoprecipitation, fibroblast, lung cell line, PMID 19289500
- HNRNPD interacts with TIA1 (physical association). coimmunoprecipitation, epithelial cell, cervical cancer cell line, PMID 17620417; affinity chromatography technology, epithelial cell, cervical cancer cell line, PMID 17620417
- ILF3 interacts with TIA1 (physical association). affinity chromatography technology, epithelial cell, cervical cancer cell line, PMID 17620417
- ILF3 interacts with TIA1 (physical association). coimmunoprecipitation, epithelial cell, cervical cancer cell line, PMID 17620417; affinity chromatography technology, epithelial cell, cervical cancer cell line, PMID 17620417
- NME2 interacts with TIA1 (physical association; TIA1 dna). chromatin immunoprecipitation assay, epithelial cell of lung, lung adenocarcinoma cell line, PMID 25249619
- TGFB1 interacts with TIA1 (physical association; TGFB1 rna). anti bait coimmunoprecipitation, eosinophilic myeloblast, peripheral blood, PMID 18188456
- TIA1 interacts with DUSP1 (physical association; DUSP1 rna). coimmunoprecipitation, epithelial cell, cervical cancer cell line, PMID 18490444
- TIA1 interacts with PTMA (physical association; PTMA rna). coimmunoprecipitation, epithelial cell, cervical cancer cell line, PMID 16581801
- TIA1 interacts with TIAL1 (transcriptional regulation; TIAL1 rna). coimmunoprecipitation, epithelial cell, cervical cancer cell line, PMID 17620417; affinity chromatography technology, epithelial cell, cervical cancer cell line, PMID 17620417
- TIA1 physically associates with TIA1 (physical association; TIA1 as self, TIA1 as self). coimmunoprecipitation, epithelial cell, cervical cancer cell line, PMID 17620417; affinity chromatography technology, epithelial cell, cervical cancer cell line, PMID 17620417